AR-SENP1 complex
Homo sapiens, CORUM

AR-mediated transcription is markedly enhanced by SENP1, a member of the SUMO-specific protease family. Although the AR is a target for SENP1, the ability of SUMO1/sentrin-specific protease 1 (SENP1) to enhance AR-dependent transcription is not mediated through desumoylation of the AR, but rather through its ability to deconjugate HDAC1, thereby reducing its deacetylase activity (PMID: 17940184).

Functions: nucleus; positive regulation of DNA-templated transcription; response to steroid hormone; cellular response to steroid hormone stimulus
Drugs: Using luciferase reporter gene experiments, it was shown that (the non-FDA approved drug) Metribolone (R1881) increases the activity of the AR-SENP1 complex (PMID: 15199155).
Cell line: COS-7 cells
Purification: coimmunoprecipitation
Reference: PMID 15199155

Subunits (2):
- AR (androgen receptor): Androgen receptor
- SENP1 (SUMO specific peptidase 1): Sentrin-specific protease 1
